Paper: PMC9144806
Pathway figure: Stachybotrys chartarum—A Hidden Treasure: Secondary Metabolites, Bioactivities, and Biotechnological Relevance
